Curated chemical-gene interactions, Comparative Toxicogenomics Database
Organism: Rattus norvegicus

The compound results in increased expression of protein:
- Cyp1a1, Cyp1a2, Cyp2b1, Cyp2b2 (PMID 8384853)

Interactions in context:
- the compound binds to and results in increased activity of AHR protein (PMID 11294972, 8384853)
- the compound inhibits the reaction [Tetrachlorodibenzodioxin binds to AHR protein] (PMID 8384853)
- the compound inhibits the reaction [[Butylhydroxybutylnitrosamine co-treated with Cacodylic Acid] results in increased expression of NUMA1 protein] (PMID 26251508)
- the compound inhibits the reaction [[Butylhydroxybutylnitrosamine co-treated with Cacodylic Acid] results in decreased expression of PTEN protein] (PMID 26251508)
- the compound inhibits the reaction [[Butylhydroxybutylnitrosamine co-treated with Cacodylic Acid] results in increased expression of PTGS2 protein] (PMID 26251508)
- the compound inhibits the reaction [[Butylhydroxybutylnitrosamine co-treated with Cacodylic Acid] results in increased phosphorylation of RELA protein] (PMID 26251508)
- the compound inhibits the reaction [[Butylhydroxybutylnitrosamine co-treated with Cacodylic Acid] results in increased expression of TNF protein] (PMID 26251508)

Effects on cell and tissue processes:
- the compound analog results in decreased angiogenesis, in Aorta (PMID 25794856)

Compound: 3,3'-diindolylmethane (MeSH C016392)
